hydroperoxy icosatetraenoate dehydratase
Rhea reaction RHEA:37947

Enzyme classification: EC 4.2.1.152, hydroperoxy icosatetraenoate dehydratase
Equation: (12S)-hydroperoxy-(5Z,8Z,10E,14Z)-eicosatetraenoate = 12-oxo-(5Z,8Z,10E,14Z)-eicosatetraenoate + H2O
Left side:
- (12S)-hydroperoxy-(5Z,8Z,10E,14Z)-eicosatetraenoate [12(S)-HPETE(1−)]: CHEBI:57444; formula C20H31O4, charge -1; SMILES CCCCC/C=C\C[C@@H](/C=C/C=C\C/C=C\CCCC(=O)[O-])OO
Right side:
- 12-oxo-(5Z,8Z,10E,14Z)-eicosatetraenoate [12-oxo-ETE(1−)]: CHEBI:75231; formula C20H29O3, charge -1; SMILES CCCCC/C=C\CC(=O)/C=C/C=C\C/C=C\CCCC(=O)[O-]
- H2O [water]: CHEBI:15377; formula H2O, charge 0; SMILES O
Reaction SMILES (left to right): CCCCC/C=C\C[C@@H](/C=C/C=C\C/C=C\CCCC(=O)[O-])OO>>CCCCC/C=C\CC(=O)/C=C/C=C\C/C=C\CCCC(=O)[O-].[H]O[H]
Status: approved, chemically balanced.
Gene Ontology function: GO:0106256 hydroperoxy icosatetraenoate dehydratase activity
Cross-references: MetaCyc RXN-14942
Specific form of: a hydroperoxyeicosatetraenoate = an oxoeicosatetraenoate + H2O (RHEA:55556)

Enzymes curated in Swiss-Prot (33 proteins, 15 organisms):
- Homo sapiens (Human): CYP1A1, Cytochrome P450 1A1 (P04798; physiological direction left-to-right; experimental; PMID:21068195); CYP1A2, Cytochrome P450 1A2 (P05177; physiological direction left-to-right; experimental; PMID:21068195); CYP1B1, Cytochrome P450 1B1 (Q16678; physiological direction left-to-right; experimental; PMID:21068195); CYP2S1, Cytochrome P450 2S1 (Q96SQ9; physiological direction left-to-right; experimental; PMID:21068195); ALOXE3, Hydroperoxide isomerase ALOXE3 (Q9BYJ1; physiological direction left-to-right; experimental; PMID:12881489)
- Balaenoptera acutorostrata (Common minke whale) (Balaena rostrata): CYP1A2, Cytochrome P450 1A2 (Q3LFT9; physiological direction left-to-right; by similarity); CYP1A1, Cytochrome P450 1A1 (Q3LFU0; physiological direction left-to-right; by similarity)
- Callithrix jacchus (White-tufted-ear marmoset) (Simia Jacchus): CYP1A2, Cytochrome P450 1A2 (O77810; physiological direction left-to-right; by similarity)
- Canis lupus familiaris (Dog) (Canis familiaris): CYP1A1, Cytochrome P450 1A1 (P56590; physiological direction left-to-right; by similarity); CYP1A2, Cytochrome P450 1A2 (P56592; physiological direction left-to-right; by similarity)
- Cavia porcellus (Guinea pig): CYP1A1, Cytochrome P450 1A1 (Q06367; physiological direction left-to-right; by similarity); CYP1A2, Cytochrome P450 1A2 (Q64391; physiological direction left-to-right; by similarity)
- Felis catus (Cat) (Felis silvestris catus): CYP1A2, Cytochrome P450 1A2 (Q5KQT6; physiological direction left-to-right; by similarity); CYP1A1, Cytochrome P450 1A1 (Q5KQT7; physiological direction left-to-right; by similarity)
- Macaca fascicularis (Crab-eating macaque) (Cynomolgus monkey): CYP1A2, Cytochrome P450 1A2 (O77809; physiological direction left-to-right; by similarity); CYP1A1, Cytochrome P450 1A1 (P33616; physiological direction left-to-right; by similarity)
- Macaca fuscata fuscata (Japanese macaque): CYP1A2, Cytochrome P450 1A2 (Q4H4C3; physiological direction left-to-right; by similarity)
- Macaca mulatta (Rhesus macaque): CYP1A1, Cytochrome P450 1A1 (Q6GUR1; physiological direction left-to-right; by similarity)
- Mesocricetus auratus (Golden hamster): CYP1A2, Cytochrome P450 1A2 (P24453; physiological direction left-to-right; by similarity); CYP1A1, Cytochrome P450 1A1 (Q00557; physiological direction left-to-right; by similarity)
- Mus musculus (Mouse): Cyp1a1, Cytochrome P450 1A1 (P00184; physiological direction left-to-right; by similarity); Cyp1a2, Cytochrome P450 1A2 (P00186; physiological direction left-to-right; by similarity); Cyp1b1, Cytochrome P450 1B1 (Q64429; physiological direction left-to-right; by similarity); Cyp2s1, Cytochrome P450 2S1 (Q9DBX6; physiological direction left-to-right; by similarity); Aloxe3, Hydroperoxide isomerase ALOXE3 (Q9WV07; physiological direction left-to-right; by similarity)
- Oryctolagus cuniculus (Rabbit): CYP1A2, Cytochrome P450 1A2 (P00187; physiological direction left-to-right; by similarity); CYP1A1, Cytochrome P450 1A1 (P05176; physiological direction left-to-right; by similarity)
- Ovis aries (Sheep): CYP1A1, Cytochrome P450 1A1 (P56591; physiological direction left-to-right; by similarity)
- Pongo abelii (Sumatran orangutan) (Pongo pygmaeus abelii): CYP1A2, Cytochrome P450 1A2 (Q5RBQ1; physiological direction left-to-right; by similarity)
- Rattus norvegicus (Rat): Aloxe3, Hydroperoxide isomerase ALOXE3 (D3ZKX9; physiological direction left-to-right; by similarity); Cyp1a1, Cytochrome P450 1A1 (P00185; physiological direction left-to-right; by similarity); Cyp1a2, Cytochrome P450 1A2 (P04799; physiological direction left-to-right; by similarity); Cyp1b1, Cytochrome P450 1B1 (Q64678; physiological direction left-to-right; by similarity)

Literature: PMID:12881489
